Text mining of the figure suggests these Homo sapiens genes: ATF2, CDH1, CDH2, ZEB1

Caption: Schematic representation of the regulation of GLUT3 on TGF-β-mediated EMT in CRC cells. Expression of GLUT3 is regulated by the TGF-β/JNK/ATF2 signaling pathways, and overexpression of GLUT3, thereby, exacerbates CRC cells’ invasiveness. “↓” indicates induction; “├” indicates inhibition. GLUT3, glucose transporter 3; TGF-β, transforming growth factor-β; EMT, epithelial–mesenchymal transition; CRC, colorectal cancer; JNK, c-Jun N-terminal kinase; ATF2, activating transcription factor-2.
Paper: GLUT3 Promotes Epithelial–Mesenchymal Transition via TGF-β/JNK/ATF2 Signaling Pathway in Colorectal Cancer Cells. Moon-Young Song, et al. Biomedicines. 2022 Aug;10(8):1837. PMC9405349, F7
Pathway figure: GLUT3 Promotes Epithelial–Mesenchymal Transition via TGFB/JNK/ATF2 Signaling Pathway in Colorectal Cancer Cells
